SLC9A7 (Homo sapiens): relations recorded in HumanCyc
The pairs below are inferred automatically from reactions and complexes. Any citations are for those, not for the pair itself.

SLC9A7 catalyses a step that follows the step catalysed by ATP1A1 [PMID 8833915, 9159180, 10456317, 11279194, 15522866]; ATP1A2 [PMID 8833915, 9159180, 10456317, 11279194, 15522866]; ATP1A3 [PMID 8833915, 9159180, 10456317, 11279194, 15522866]; ATP1A4 [PMID 8833915, 9159180, 10456317, 11279194, 15522866]; ATP1B1 [PMID 8833915, 9159180, 10456317, 11279194, 15522866]; ATP1B2 [PMID 8833915, 9159180, 10456317, 11279194, 15522866]; ATP1B3 [PMID 8833915, 9159180, 10456317, 11279194, 15522866]; FXYD2; NKAIN1; NKAIN2; NKAIN3; NKAIN4; SLC24A2 [PMID 9478004, 9856482, 10484410, 10662833, 11279194, 11294880 and 6 more]; SLC24A3 [PMID 9478004, 9856482, 10484410, 10662833, 11279194, 11294880 and 6 more]; SLC24A4 [PMID 9478004, 9856482, 10662833, 11279194, 11294880, 11940519 and 4 more]; SLC24A5; SLC8A1 [PMID 1374913, 8021246, 11279194, 11940519, 12406570, 15522866 and 2 more]; SLC8A2 [PMID 1374913, 2484986, 8021246, 11279194, 11940519, 12406570 and 3 more].
SLC9A7 catalyses a step that precedes the step catalysed by ATP1A1 [PMID 8833915, 9159180, 10456317, 11279194, 15522866]; ATP1A2 [PMID 8833915, 9159180, 10456317, 11279194, 15522866]; ATP1A3 [PMID 8833915, 9159180, 10456317, 11279194, 15522866]; ATP1A4 [PMID 8833915, 9159180, 10456317, 11279194, 15522866]; ATP1B1 [PMID 8833915, 9159180, 10456317, 11279194, 15522866]; ATP1B2 [PMID 8833915, 9159180, 10456317, 11279194, 15522866]; ATP1B3 [PMID 8833915, 9159180, 10456317, 11279194, 15522866]; FXYD2; NKAIN1; NKAIN2; NKAIN3; NKAIN4; SLC24A2 [PMID 9478004, 10484410, 10662833, 11279194, 11294880, 12379639 and 2 more]; SLC24A3 [PMID 9478004, 10484410, 10662833, 11279194, 11294880, 12379639 and 2 more]; SLC24A4; SLC24A5; SLC8A1; SLC8A2 [PMID 2484986, 11279194, 12406570, 15522866].
SLC9A7 controls transport of the chemical sodium(1+) [PMID 11279194, 11940519, 15522866].